Kinase: PRKACA (protein kinase cAMP-activated catalytic subunit alpha)
Species: Sus scrofa
Database: PhosphoSitePlus kinase-substrate dataset
Notation: residue and position, then seven residues on each side, with modifiable residues in lower case

Substrates (2):
- GFAP (glial fibrillary acidic protein): S8 MERRRVtsAARRsYV in Filament_head (in vitro); S34 LGPGPRLsLARMPPP in Filament_head (in vitro); T7 _MERRRVtsAARRsY in Filament_head (in vitro); S13 VtsAARRsYVSSLET in Filament_head (in vitro); S8 MERRRVtsAARRsYV in Filament_head (in vitro, cow kinase); S34 LGPGPRLsLARMPPP in Filament_head (in vitro, cow kinase); T7 _MERRRVtsAARRsY in Filament_head (in vitro, cow kinase); S13 VtsAARRsYVSSLET in Filament_head (in vitro, cow kinase)
- PRKACA (protein kinase cAMP-activated catalytic subunit alpha): S11 AAAAKKGsEQESVKE (in vitro); S339 EEEEIRVsINEKCGK (in vitro)
